MNXR178788: TRANS-RXNAVI-26433.ce.brachyexp.CPD0-1280_CPD0-1280

Reaction: tetraacyldisaccharide 4-phosphate [side 1] = tetraacyldisaccharide 4-phosphate [side 2]
Mass and charge balanced. Transport between compartments.
Compounds:
- tetraacyldisaccharide 4-phosphate (MNXM83739; metacycM:CPD0-1280), C68H127N2O20P, charge -2, SMILES CCCCCCCCCCC[C@@H](O)CC(=O)N[C@@H]1[C@@H](OC(=O)C[C@H](O)CCCCCCCCCCC)[C@H](O)[C@@H](CO[C@@H]2O[C@H](CO)C(OP(=O)([O-])[O-])[C@H](OC(=O)C[C@H](O)CCCCCCCCCCC)[C@H]2NC(=O)C[C@H](O)CCCCCCCCCCC)O[C@@H]1O

The same reaction in each source database:
- ModelSEED rxn29457 (TRANS-RXNAVI-26433.ce.brachyexp.CPD0-1280_CPD0-1280): tetraacyldisaccharide-4-phosphate [outside] = tetraacyldisaccharide-4-phosphate [inside]
